A KEGG ortholog group

Pathways
Mitophagy - yeast (map04139)

Diseases
Optic atrophy (H01020)

Functional classification
KEGG Orthology (KO) > Brite Hierarchies > Protein families: metabolism > Peptidases and inhibitors
Peptidases and inhibitors > Metallo peptidases > Family M41: FtsH endopeptidase family

Name of this ortholog: ATP-dependent metalloprotease
KEGG ortholog K08955
Symbol: YME1L1, YME1
EC: 3.4.24.-

Genes in model organisms
Homo sapiens (human): YME1L1
Mus musculus (house mouse): Yme1l1
Drosophila melanogaster (fruit fly): YME1L
Caenorhabditis elegans (nematode): ymel-1
Saccharomyces cerevisiae (budding yeast): YME1
Arabidopsis thaliana (thale cress): ftsh4, FTSH11
Rattus norvegicus (rat): Yme1l1
Danio rerio (zebrafish): yme1l1b, yme1l1a
Schizosaccharomyces pombe (fission yeast): yme1
Oryza sativa japonica (Japanese rice): FTSH4, FTSH5, FTSH9

Cross-references
COG: COG0465

References
Stiburek L et al. YME1L controls the accumulation of respiratory chain subunits and is required for apoptotic resistance, cristae morphogenesis, and cell proliferation. Mol Biol Cell 23:1010-23 (2012) PMID:22262461
Wang K et al. Proteolytic processing of Atg32 by the mitochondrial i-AAA protease Yme1 regulates mitophagy. Autophagy 9:1828-36 (2013) PMID:24025448
